Organism: Danio rerio
Source: miRTarBase
Content: experimentally tested microRNA to target interactions; genes are those of the organism named

Repressed targets with strong evidence (1):
- cyb561d2 (cytochrome b561 family, member D2): Luciferase reporter assay; PMID 27267425

microRNA: dre-miR-499-5p
